# HexR1 regulon

Organism: Pseudomonas putida KT2440
Source: RegPrecise 3
Regulator type: Transcription factor
Regulation mode: repressor (activator)
Size: 4 genes in 3 operons
Method: comparative genomics reconstruction; positions are relative to the first gene's start codon

Regulated operons:
- aceE-aceF. Sites: ATGTAGTTTTACTACTA at -177 (score 5.7); ATGTAGTAAAACTACAA at -125 (score 6.3). Genes: aceE (PP0339): Pyruvate dehydrogenase E1 component (EC 1.2.4.1); aceF (PP0338): Dihydrolipoamide acetyltransferase component of pyruvate dehydrogenase complex (EC 2.3.1.12).
- hexR1. Site: ATGTAGTATAACTACAA at -60 (score 6.3). Genes: hexR1 (PP5350): Central carbohydrate metabolism transcription regulator HexR, RpiR family.
- zwf. Site: TTGTAGTTATACTACAT at -45 (score 6.3). Genes: zwf (PP5351): Glucose-6-phosphate 1-dehydrogenase (EC 1.1.1.49).

Biological process: Central carbohydrate metabolism
Effector: 2-keto-3-deoxy-6-phosphogluconate
Regulator family: RpiR
Regulator locus tag: PP5350
Regulog: HexR1 - Pseudomonadaceae
